5-hydroxykynuramine
Rattus norvegicus, Comparative Toxicogenomics Database, MeSH C001402

Effects on cell and tissue processes:
- [esculentoside A affects tryptophan metabolic process] which results in increased abundance of 5-hydroxykynuramine, in Plasma (PMID 33788351)
